Epoprostenol
Rattus norvegicus, Comparative Toxicogenomics Database, MeSH D011464

Interactions in context:
- 1-Butanol inhibits the reaction [AGT protein results in increased abundance of Epoprostenol] (PMID 14613874)
- AGT protein results in increased abundance of Epoprostenol (PMID 14613874)
- AGT results in increased abundance of Epoprostenol (PMID 3888613)
- arachidonyltrifluoromethane inhibits the reaction [AGT protein results in increased abundance of Epoprostenol] (PMID 14613874)
- midostaurin inhibits the reaction [AGT protein results in increased abundance of Epoprostenol] (PMID 14613874)
- PTGS2 protein affects the reaction [AGT protein results in increased abundance of Epoprostenol] (PMID 14613874)
- IL10 protein inhibits the reaction [Carbon Tetrachloride results in increased abundance of Epoprostenol] (PMID 12632514)
- IL1B protein results in increased secretion of Epoprostenol (PMID 11882577)
- KNG1 results in increased abundance of Epoprostenol (PMID 3888613)

Effects on cell and tissue processes:
- [cobaltiprotoporphyrin results in increased positive regulation of prostaglandin secretion] which results in increased abundance of Epoprostenol, in Serum (PMID 25571633)
- [Selenium deficiency affects prostaglandin metabolic process] which results in decreased abundance of Epoprostenol, in Heart (PMID 38796086)
- Epoprostenol inhibits the reaction [N-Formylmethionine Leucyl-Phenylalanine results in increased regulation of membrane potential], in Neutrophils (PMID 6331525)
- Epoprostenol promotes the reaction [Norepinephrine results in increased vasoconstriction], in Kidney, Arterioles (PMID 2115739)
- Epoprostenol results in increased vasodilation, in Lung, Blood Vessels (PMID 6387720)
- Ouabain inhibits the reaction [Epoprostenol results in increased vasodilation], in Lung, Blood Vessels (PMID 6387720)
